EC 1.14.19.34: acyl-lipid (9+3)-(E)-desaturase (BRENDA)
Synonyms: acyl-lipid 12-(E)-desaturase, DELTA12 oleate desaturase, DELTA12 oleic acid desaturase, DELTA12-oleic acid desaturase, DsFAD2-1, DsFAD2-2, FAD2, FADX
MetaCyc pathways: dimorphecolate biosynthesis

Protein in Dimorphotheca sinuata: Q6RS95, Q6RS96 (Q6RS95: gene DsFAD2-1; Q6RS96: gene DsFAD2-2) [Cahoon 2004]
Reaction and mechanism in Dimorphotheca sinuata: an oleoyl-[glycerolipid] + 2 ferrocytochrome b5 + O2 + 2 H+ = a (9Z,12E)-octadeca-9,12-dienoyl-[glycerolipid] + 2 ferricytochrome b5 + 2 H2O (proposed mechanism of DsFAD2-2: removal of a C-11 hydrogen atom from trans-DELTA12-linoleic acid by the diiron-oxo center of DsFAD2-2 results in the shift of the cis-DELTA9 double bond to the trans-DELTA10 position. The radical remaining at the C-9 position is then able to remove an oxygen atom from the diiron-oxo center because of close proximity to the catalytic core of DsFAD2-2 as dictated by the substrate binding properties of this enzyme) [Cahoon 2004]
Natural substrates and products in Dimorphotheca sinuata: an oleoyl-[glycerolipid] + 2 ferrocytochrome b5 + O2 + 2 H+ -> a (9Z,12E)-octadeca-9,12-dienoyl-[glycerolipid] + 2 ferricytochrome b5 + 2 H2O [Cahoon 2004]; seeds of Dimorphotheca species fatty acids contains structural features that are not typically found in plant fatty acids, including a C-9 hydroxyl group, DELTA10,DELTA12-conjugated double bonds, and trans-DELTA12 unsaturation [Cahoon 2004]; seeds of Dimorphotheca species fatty acids contains structural features that are not typically found in plant fatty acids, including a C-9 hydroxyl group, DELTA10,DelTA12-conjugated double bonds, and trans-DELTA12 unsaturation. [Cahoon 2004]
Substrates and products in Dimorphotheca sinuata: isozyme DsFAD2-2 catalyzes the conversion of the DELTA9 double bond of linoleic acid into a C-9 hydroxyl group and DELTA10trans double bond and displays a substrate preference for the trans-DELTA12, rather than the cis-DELTA12, isomer of linoleic acid [Cahoon 2004]
Cofactors in Dimorphotheca sinuata: cytochrome b5 [Cahoon 2004]
Metals and ions in Dimorphotheca sinuata: Fe2+ (diiron-oxo center) [Cahoon 2004]
Function in Dimorphotheca sinuata: evolution (the evolution of two divergent DELTA12-oleic acid desaturases for the biosynthesis of an unusual fatty acid) [Cahoon 2004]; metabolism (biosynthetic pathway of dimorphecolic acid involving the concerted activities of DsFAD2-1 and DsFAD2-2) [Cahoon 2004]; physiological function (involvement of DsFAD2-1 in dimorphecolic acid synthesis) [Cahoon 2004]; physiological function (involvement of DsFAD2-2 in dimorphecolic acid synthesis) [Cahoon 2004]
Source tissue in Dimorphotheca sinuata: seed [Cahoon 2004]
Cloning in Dimorphotheca sinuata: gene DsFAD2-1, DNA and amino acid sequence determination and analysis, recombinant expression of DsFAD2-1 in Saccharomyces cerevisiae strain YPH499 and Glycine max somatic embryos resulting in the accumulation of the trans-DELTA12 isomer of linoleic acid (18:29cis,12trans) rather than the more typical cis-DELTA12 isomer. When co-expressed with DsFAD2-1 in soybean embryos or yeast, DsFAD2-2 converts 18:29cis,12trans into dimorphecolic acid [Cahoon 2004]; gene DsFAD2-2, DNA and amino acid sequence determination and analysis, recombinant expression of DsFAD2-2 in Saccharomyces cerevisiae strain YPH499 and Glycine max somatic embryos. When co-expressed with DsFAD2-1 in soybean embryos or yeast, DsFAD2-2 converts 18:29cis,12trans into dimorphecolic acid. When DsFAD2-2 is expressed alone in soybean embryos or together with a typical cis-DELTA12-oleic acid desaturase in yeast, trace amounts of the cis-DELTA12 isomer of dimorphecolic acid (9-OH-18:2DELTA9cis,12cis) are formed from DsFAD2-2 activity with cis-DELTA12-linoleic acid [Cahoon 2004]
Names used in Dimorphotheca sinuata: DELTA12-oleic acid desaturase [Cahoon 2004]; DsFAD2-1 [Cahoon 2004]; DsFAD2-2 [Cahoon 2004]

Protein in Vernicia fordii: FAD2 (Q8GZC3) [Dyer 2002]
Natural substrates and products in Vernicia fordii: an oleoyl-[glycerolipid] + 2 ferrocytochrome b5 + O2 + 2 H+ -> a (9Z,12E)-octadeca-9,12-dienoyl-[glycerolipid] + 2 ferricytochrome b5 + 2 H2O [Dyer 2002]
Substrates and products in Vernicia fordii: a bifunctional enzyme also exhibiting the activity of EC 1.14.19.33 [Dyer 2002]
Cofactors in Vernicia fordii: cytochrome b5 [Dyer 2002]
Function in Vernicia fordii: evolution (the enzyme belongs to the FAD2 enzyme family) [Dyer 2002]; physiological function (FAD2 converts oleic acid into linoleic acid in the plant seed oil) [Dyer 2002]
Localisation in Vernicia fordii: endoplasmic reticulum [Dyer 2002]
Cloning in Vernicia fordii: gene FAD2, DNA and amino acid sequence determination and analysis, functional expression of the enzyme in Saccharomyces cerevisiae strain MMYO11,transient expression of myc-tagged enzyme in Nicotiana tabacum cv. Bright-Yellow 2 suspension-cultured BY-2 cells [Dyer 2002]
Names used in Vernicia fordii: DELTA12 oleate desaturase [Dyer 2002]; DELTA12 oleic acid desaturase [Dyer 2002]; FAD2 [Dyer 2002]

Protein in Punica granatum: FAD12 (Q84VT2) (gene FAD2) [Mietkiewska 2014]
Source tissue in Punica granatum: seed [Mietkiewska 2014]
Cloning in Punica granatum: gene FAD2, combined transgenic expression of Punica granatum conjugase (FADX, EC 1.14.19.33) under the control of a seed-specific napin promoter and Arabidopsis thaliana FAD2 desaturase in high linoleic acid Arabidopsis thaliana fad3/fae1 mutant, via Agrobacterium tumefaciens cell strain GV3101 transformation, leads to increased accumulation of punicic acid, quantitative RT-PCR enzyme expression analysis [Mietkiewska 2014]
Names used in Punica granatum: DELTA12-oleic acid desaturase [Mietkiewska 2014]; FAD2 [Mietkiewska 2014]

References:
[Dyer 2002] Dyer, J.M.; Chapital, D.C.; Kuan, J.C.; Mullen, R.T.; Turner, C.; McKeon, T.A.; Pepperman, A.B. Molecular analysis of a bifunctional fatty acid conjugase/desaturase from tung. Implications for the evolution of plant fatty acid diversity (2002), Plant Physiol., 130, 2027-2038.
[Cahoon 2004] Cahoon, E.B.; Kinney, A.J. Dimorphecolic acid is synthesized by the coordinate activities of two divergent DELTA12-oleic acid desaturases (2004), J. Biol. Chem., 279, 12495-12502.
[Mietkiewska 2014] Mietkiewska, E.; Miles, R.; Wickramarathna, A.; Sahibollah, A.F.; Greer, M.S.; Chen, G.; Weselake, R.J. Combined transgenic expression of Punica granatum conjugase (FADX) and FAD2 desaturase in high linoleic acid Arabidopsis thaliana mutant leads to increased accumulation of punicic acid (2014), Planta, 240, 575-583.